MNXR200239: reaction in the MetaNetX namespace

Reaction: D-mannose + N-[(2R,3R,4R,5S,6R)-2,4-Dihydroxy-6-(hydroxymethyl)-5-[(2S,3S,4S,5S,6R)-3,4,5-trihydroxy-6-[[(2S,3S,4S,5S,6R)-3,4,5-trihydroxy-6-(hydroxymethyl)oxan-2-yl]oxymethyl]oxan-2-yl]oxyoxan-3-yl]acetamide = N-[(2R,3R,4R,5S,6R)-2,4-Dihydroxy-6-(hydroxymethyl)-5-[(2S,3S,4S,5S,6R)-3,4,5-trihydroxy-6-[[(2S,3S,4S,5S,6R)-3,4,5-trihydroxy-6-[[(2S,3S,4S,5S,6R)-3,4,5-trihydroxy-6-(hydroxymethyl)oxan-2-yl]oxymethyl]oxan-2-yl]oxymethyl]oxan-2-yl]oxyoxan-3-yl]acetamide + H2O
Mass and charge balanced.
Compounds:
- D-mannose (MNXM1364107; chebi:4208), C6H12O6, charge 0, SMILES OC[C@H]1OC(O)[C@@H](O)[C@@H](O)[C@@H]1O
- N-[(2R,3R,4R,5S,6R)-2,4-Dihydroxy-6-(hydroxymethyl)-5-[(2S,3S,4S,5S,6R)-3,4,5-trihydroxy-6-[[(2S,3S,4S,5S,6R)-3,4,5-trihydroxy-6-(hydroxymethyl)oxan-2-yl]oxymethyl]oxan-2-yl]oxyoxan-3-yl]acetamide (MNXM1364586; chebi:150476), C20H35NO16, charge 0, SMILES CC(=O)N[C@@H]1[C@@H](O)[C@H](O[C@@H]2O[C@H](CO[C@H]3O[C@H](CO)[C@@H](O)[C@H](O)[C@@H]3O)[C@@H](O)[C@H](O)[C@@H]2O)[C@@H](CO)O[C@H]1O
- N-[(2R,3R,4R,5S,6R)-2,4-Dihydroxy-6-(hydroxymethyl)-5-[(2S,3S,4S,5S,6R)-3,4,5-trihydroxy-6-[[(2S,3S,4S,5S,6R)-3,4,5-trihydroxy-6-[[(2S,3S,4S,5S,6R)-3,4,5-trihydroxy-6-(hydroxymethyl)oxan-2-yl]oxymethyl]oxan-2-yl]oxymethyl]oxan-2-yl]oxyoxan-3-yl]acetamide (MNXM1364591; chebi:153593), C26H45NO21, charge 0, SMILES CC(=O)N[C@@H]1[C@@H](O)[C@H](O[C@@H]2O[C@H](CO[C@H]3O[C@H](CO[C@H]4O[C@H](CO)[C@@H](O)[C@H](O)[C@@H]4O)[C@@H](O)[C@H](O)[C@@H]3O)[C@@H](O)[C@H](O)[C@@H]2O)[C@@H](CO)O[C@H]1O
- H2O (WATER; mnx:WATER), H2O, charge 0, SMILES [H]O[H]
EC numbers: 3.2.1

The same reaction in each source database:
- MetaCyc RXN-23732: Man3GlcNAc + H2O => Man2GlcNAc + D-mannopyranose
